Pathway: L-valine biosynthesis
Organism: Aeromonas hydrophila subsp. hydrophila (strain ATCC 7966 / DSM 30187 / BCRC 13018 / CCUG 14551 / JCM 1027 / KCTC 2358 / NCIMB 9240 / NCTC 8049)

Class: Amino-acid biosynthesis

Sub-pathway: L-valine from pyruvate
Step 2 of 4: Ketol-acid reductoisomerase (NADP(+)), gene ilvC (AHA_0153), UniProt A0KEM1, EC 1.1.1.86
  (2R)-2,3-dihydroxy-3-methylbutanoate + NADP(+) = (2S)-2-acetolactate + NADPH + H(+) [RHEA:22068]
  (2R,3R)-2,3-dihydroxy-3-methylpentanoate + NADP(+) = (S)-2-ethyl-2-hydroxy-3-oxobutanoate + NADPH + H(+) [RHEA:13493]
  Cofactors: Mg(2+)
  Function: Involved in the biosynthesis of branched-chain amino acids (BCAA). Catalyzes an alkyl-migration followed by a ketol-acid reduction of (S)-2-acetolactate (S2AL) to yield (R)-2,3-dihydroxy-isovalerate. In the isomerase reaction, S2AL is rearranged via a Mg-dependent methyl migration to produce 3-hydroxy-3-methyl-2-ketobutyrate (HMKB). In the reductase reaction, this 2-ketoacid undergoes a metal-dependent reduction by NADPH to yield (R)-2,3-dihydroxy-isovalerate.
  Evidence for the pathway: by sequence model
Step 3 of 4: Dihydroxy-acid dehydratase, gene ilvD (AHA_4202), UniProt A0KQS4, EC 4.2.1.9
  (2R)-2,3-dihydroxy-3-methylbutanoate => 3-methyl-2-oxobutanoate + H2O [RHEA:24809]
  (2R,3R)-2,3-dihydroxy-3-methylpentanoate => (S)-3-methyl-2-oxopentanoate + H2O [RHEA:27694]
  Cofactors: [2Fe-2S] cluster, Mg(2+)
  Function: Functions in the biosynthesis of branched-chain amino acids. Catalyzes the dehydration of (2R,3R)-2,3-dihydroxy-3-methylpentanoate (2,3-dihydroxy-3-methylvalerate) into 2-oxo-3-methylpentanoate (2-oxo-3-methylvalerate) and of (2R)-2,3-dihydroxy-3-methylbutanoate (2,3-dihydroxyisovalerate) into 2-oxo-3-methylbutanoate (2-oxoisovalerate), the penultimate precursor to L-isoleucine and L-valine, respectively.
  Evidence for the pathway: by sequence model
